Reaction: PMF [side 1] + an alcohol group [side 1] = PMF [side 2] + an alcohol group [side 2]
Mass and charge balanced. Transport between compartments.
Compounds:
- PMF (MNXM01; mnx:PMF), H, charge 1, SMILES [H+]
- an alcohol group (MNXM491474; seedM:cpd22250)

The same reaction in each source database:
- ModelSEED: H+ [outside] + an alcohol group [outside] = H+ [inside] + an alcohol group [inside]

Names: TRANS-RXNAVI-26449.ce

Source identifiers: ModelSEED rxn29495
MetaNetX MNXR178817
